Type: protein
Organism: Homo sapiens

Targets:
1. [this protein] up-regulates the quantity of (6R)-5,10-methylenetetrahydrofolate(2-) (small molecule) by chemical modification. PMID 32439610
2. [this protein] up-regulates the quantity of 4-trimethylammoniobutanal (small molecule) by chemical modification. PMID 11802770
3. [this protein] up-regulates the quantity of glycine (small molecule) by chemical modification. PMID 32439610
4. [this protein] up-regulates the quantity of glycine zwitterion (small molecule) by chemical modification. PMID 11802770
5. [this protein] down-regulates the quantity of 3-hydroxy-N(6),N(6),N(6)-trimethyl-L-lysine (small molecule) by chemical modification. PMID 11802770

Regulator: SHMT1
Identifier: P34896
Protein name: Serine hydroxymethyltransferase, cytosolic